MNXR171063: reaction in the MetaNetX namespace

Reaction: reduced [NADPH--hemoprotein reductase] + tetrahydroalstonine + O2 = oxidized [NADPH--hemoprotein reductase] + dihydroalstonine + 2 H2O
Not balanced or not checked.
Compounds:
- reduced [NADPH--hemoprotein reductase] (MNXM1090405; rheaG:11964)
- tetrahydroalstonine (MNXM13004; chebi:142526), C21H25N2O3, charge 1, SMILES COC(=O)C1=CO[C@@H](C)[C@@H]2C[NH+]3CCC4=C(NC5=CC=CC=C54)[C@@H]3C[C@H]12
- O2 (MNXM735438; chebi:15379), O2, charge 0, SMILES O=O
- oxidized [NADPH--hemoprotein reductase] (MNXM1090406; rheaG:11965)
- dihydroalstonine (MNXM746755; chebi:142534), C21H23N2O3, charge 1, SMILES COC(=O)C1=CO[C@@H](C)[C@@H]2C[N+]3=CCC4=C(NC5=CC=CC=C54)[C@@H]3C[C@H]12
- H2O (WATER; mnx:WATER), H2O, charge 0, SMILES [H]O[H]

The same reaction in each source database:
- Rhea 58204: tetrahydroalstonine + reduced [NADPH--hemoprotein reductase] + O2 = dihydroalstonine + oxidized [NADPH--hemoprotein reductase] + 2 H2O + H(+)
